Relations of Homo sapiens SMIM45 in Comparative Toxicogenomics Database, through Pathway Commons

SMIM45 is affected by Resveratrol [PMID 23557933]; aristolochic acid A [PMID 33212167]; niclosamide [PMID 36318118]; pentanal [PMID 26079696].